Iodides
Homo sapiens, Comparative Toxicogenomics Database, MeSH D007454

Interactions in context:
- 3-((3-trifluoromethyl)phenyl)-5-((3-carboxyphenyl)methylene)-2-thioxo-4-thiazolidinone inhibits the reaction [[[Colforsin co-treated with Genistein] results in increased activity of CFTR protein] which results in increased transport of Iodides] (PMID 18230692)
- 5-butyl-6-hydroxy-10-chlorobenzo(c)quinolizinium chloride inhibits the reaction [CFTR protein mutant form inhibits the reaction [[Colforsin co-treated with Genistein] results in increased transport of Iodides]] (PMID 18230692)
- 5-butyl-7-chloro-6-hydroxybenzo(c)quinolizinium inhibits the reaction [CFTR protein mutant form inhibits the reaction [[Colforsin co-treated with Genistein] results in increased transport of Iodides]] (PMID 18230692)
- [5-butyl-7-chloro-6-hydroxybenzo(c)quinolizinium results in increased activity of CFTR protein] which results in increased expression of Iodides (PMID 18297105)
- 6-hydroxy-10-chlorobenzo(c)quinolizinium inhibits the reaction [CFTR protein mutant form inhibits the reaction [[Colforsin co-treated with Genistein] results in increased transport of Iodides]] (PMID 18230692)
- benzyloxycarbonylleucyl-leucyl-leucine aldehyde promotes the reaction [5-butyl-7-chloro-6-hydroxybenzo(c)quinolizinium inhibits the reaction [CFTR protein mutant form inhibits the reaction [[Colforsin co-treated with Genistein] results in increased transport of Iodides]]] (PMID 18230692)
- benzyloxycarbonylleucyl-leucyl-leucine aldehyde promotes the reaction [miglustat inhibits the reaction [CFTR protein mutant form inhibits the reaction [[Colforsin co-treated with Genistein] results in increased transport of Iodides]]] (PMID 18230692)
- Brefeldin A inhibits the reaction [5-butyl-7-chloro-6-hydroxybenzo(c)quinolizinium inhibits the reaction [CFTR protein mutant form inhibits the reaction [[Colforsin co-treated with Genistein] results in increased transport of Iodides]]] (PMID 18230692)
- Brefeldin A inhibits the reaction [miglustat inhibits the reaction [CFTR protein mutant form inhibits the reaction [[Colforsin co-treated with Genistein] results in increased transport of Iodides]]] (PMID 18230692)
- CFTR protein mutant form inhibits the reaction [[Colforsin co-treated with Genistein] results in increased transport of Iodides] (PMID 18230692)
- [[Colforsin co-treated with Genistein] results in increased activity of CFTR protein] which results in increased transport of Iodides (PMID 18230692)
- fenamic acid inhibits the reaction [[[Colforsin co-treated with Genistein] results in increased activity of CFTR protein] which results in increased transport of Iodides] (PMID 18230692)
- geldanamycin promotes the reaction [5-butyl-7-chloro-6-hydroxybenzo(c)quinolizinium inhibits the reaction [CFTR protein mutant form inhibits the reaction [[Colforsin co-treated with Genistein] results in increased transport of Iodides]]] (PMID 18230692)
- geldanamycin promotes the reaction [miglustat inhibits the reaction [CFTR protein mutant form inhibits the reaction [[Colforsin co-treated with Genistein] results in increased transport of Iodides]]] (PMID 18230692)
- Glyburide inhibits the reaction [[[Colforsin co-treated with Genistein] results in increased activity of CFTR protein] which results in increased transport of Iodides] (PMID 18230692)
- miglustat inhibits the reaction [CFTR protein mutant form inhibits the reaction [[Colforsin co-treated with Genistein] results in increased transport of Iodides]] (PMID 18230692)
- Thapsigargin promotes the reaction [5-butyl-7-chloro-6-hydroxybenzo(c)quinolizinium inhibits the reaction [CFTR protein mutant form inhibits the reaction [[Colforsin co-treated with Genistein] results in increased transport of Iodides]]] (PMID 18230692)
- Thapsigargin promotes the reaction [miglustat inhibits the reaction [CFTR protein mutant form inhibits the reaction [[Colforsin co-treated with Genistein] results in increased transport of Iodides]]] (PMID 18230692)
- Iodides inhibits the reaction [Dichloroacetic Acid results in decreased activity of GSTZ1 protein] (PMID 24632415)
- SLC26A4 protein affects the transport of Iodides (PMID 22116359)
- Dexamethasone promotes the reaction [SLC5A5 protein results in increased uptake of Iodides] (PMID 16234306)
- etoxazole inhibits the reaction [SLC5A5 protein results in increased uptake of Iodides] (PMID 32065294)
- mepanipyrim inhibits the reaction [SLC5A5 protein results in increased uptake of Iodides] (PMID 32065294)
- methoxyfenozide inhibits the reaction [SLC5A5 protein results in increased uptake of Iodides] (PMID 32065294)
- Niclosamide inhibits the reaction [SLC5A5 protein results in increased uptake of Iodides] (PMID 32065294)
- oxyfluorofen inhibits the reaction [SLC5A5 protein results in increased uptake of Iodides] (PMID 32065294)
- perchlorate inhibits the reaction [SLC5A5 protein results in increased uptake of Iodides] (PMID 15850642, 15941870)
- potassium perchlorate inhibits the reaction [SLC5A5 protein results in increased uptake of Iodides] (PMID 15671536)
- SLC5A5 protein results in increased uptake of Iodides (PMID 15671536, 15850642, 15941870)
- thiocyanate inhibits the reaction [SLC5A5 protein results in increased uptake of Iodides] (PMID 15850642)
- triclocarban inhibits the reaction [SLC5A5 protein results in increased uptake of Iodides] (PMID 32065294)
- TPO protein results in increased oxidation of Iodides (PMID 25595679)
- [Iodides deficiency co-treated with perchlorate] results in increased expression of TSHB protein (PMID 20439182)

Effects on cell and tissue processes:
- [myricetin affects iodide transport] which results in increased uptake of Iodides, in Thyroid Gland, Cell Line, Tumor (PMID 39581298)
- etoxazole inhibits the reaction [[SLC5A5 protein results in increased positive regulation of iodide transport] which results in increased uptake of Iodides], in HEK293 Cells (PMID 32065294)
- mepanipyrim inhibits the reaction [[SLC5A5 protein results in increased positive regulation of iodide transport] which results in increased uptake of Iodides], in HEK293 Cells (PMID 32065294)
- methoxyfenozide inhibits the reaction [[SLC5A5 protein results in increased positive regulation of iodide transport] which results in increased uptake of Iodides], in HEK293 Cells (PMID 32065294)
- Niclosamide inhibits the reaction [[SLC5A5 protein results in increased positive regulation of iodide transport] which results in increased uptake of Iodides], in HEK293 Cells (PMID 32065294)
- oxyfluorofen inhibits the reaction [[SLC5A5 protein results in increased positive regulation of iodide transport] which results in increased uptake of Iodides], in HEK293 Cells (PMID 32065294)
- [SLC5A5 protein results in increased positive regulation of iodide transport] which results in increased uptake of Iodides, in HEK293 Cells (PMID 32065294)
- triclocarban inhibits the reaction [[SLC5A5 protein results in increased positive regulation of iodide transport] which results in increased uptake of Iodides], in HEK293 Cells (PMID 32065294)
